queuosine(34) in tRNA (cpd41931) in ModelSEED biochemistry

Formed in:
- Base Q + guanosine(34) in tRNA <=> Guanine + queuosine(34) in tRNA (rxn49081)
- Donor-H2 + epoxyqueuosine(34) in tRNA <=> H2O + Sulfur-Acceptors + queuosine(34) in tRNA (rxn50056)